NDUFB2-AS1 (Homo sapiens): relations recorded in Comparative Toxicogenomics Database

NDUFB2-AS1 is affected by N,N-diethyl-m-toluamide [PMID 28991164]; fipronil [PMID 28991164]; silicon dioxide [PMID 25351596]; valproic acid [PMID 29154799].